MCODE analysis of 2049 FC form-specific DEGs
Radiologic phenotype-specific transcriptomic signatures in lung tissues from patients with Mycobacterium avium complex pulmonary disease. Ju Mi Lee, et al. Eur J Med Res. 2026;31(NA). PMC12908331, F7

MCODE analysis of 2049 FC form-specific DEGs. a Module 1 (nodes = 47, edges = 1055, score = 45.87), b module 2 (nodes = 22, edges = 230, score = 21.9), c module 3 (nodes = 37, edges = 264, score = 14.667), d module 4 (nodes = 74, edges = 416, score = 11.397). Modules were identified using the same criteria as in Fig. 5. e KEGG pathways analysis of module genes were performed and a Venn diagram highlights two common KEGG terms, and the related genes are listed. MCODE, Module of molecular complex detection; PPI, protein–protein interaction; FC, fibrocavitary; KEGG, Kyoto Encyclopedia of Genes and Genomes

Automatic matches of the figure's words to Homo sapiens gene names (unchecked): GTSE1, EXO1, COL7A1, HJURP, P3H2, GINS2, CDC20, TPX2, NCAPG, COL1A1, P3H3, KIF4A, SKA3, COL16A1, COL4A5, SKA1, CDCA8, PLK1, MND1, CDT1, COL10A1, NUF2, COL6A3, FOXM1, CCNB2, COL5A3, BUB1B, KIF20A, COL24A1, NCAPH, BUB1, CEP55, COL5A2, DLGAP5, CDKN3, COL15A1, CENPA, COL5A1, RAD51, MCM10, UBE2C, COL8A2, BIRC5, CDCA5, KIF2C, COL4A4, CDC45, HMMR, TK1, P4HA3, TTK, COL1A2, MELK, ANLN, MAD2L1, COL3A1, COL23A1, UHRF1, TNFSF13, CD53, LY86, CCR1, CYBB, CD163, CD68, MS4A4A, LOXL2, CCL1, CCL22, PLEK, TGFBI, CTSK, BGN, POSTN, APOH, LPL, PLTP, APOC1, CTSB, PLG, SULF1, ITGA11, RUNX2, TEK, FGF2, COMP, VCAN, HAVCR2, MUC1, SPARC, ALCAM, ACAN, PLAU, SHH, KRT19, NKX2-1, TJP2
